Reaction: D myo Inositol 1 4 bisphosphate (MNXM1092063) + H2O (WATER) = 1D-myo-inositol 4-phosphate (MNXM2063) + phosphate (MNXM9)
Not balanced or not checked.
Compounds:
- D myo Inositol 1 4 bisphosphate (MNXM1092063; biggM:DMino14bp)
- H2O (WATER; mnx:WATER), H2O, charge 0, SMILES [H]O[H]
- 1D-myo-inositol 4-phosphate (MNXM2063; chebi:58469), C6H11O9P, charge -2, SMILES O=P([O-])([O-])O[C@H]1[C@H](O)[C@@H](O)[C@H](O)[C@H](O)[C@@H]1O
- phosphate (MNXM9; chebi:43474), HO4P, charge -2, SMILES [H]OP(=O)([O-])[O-]

The same reaction in each source database:
- BiGG: Phosphate + 1D-myo-Inositol 4-phosphate = 2 H+ + H2O H2O + D myo Inositol 1 4 bisphosphate C6H10O12P2

Names: D-myo-Inositol-1,4-bisphosphate 1-phosphohydrolase

Source identifiers: BiGG I14BP1P
MetaNetX MNXR158946
